Pathway figure: Oleanolic acid blocks the purine salvage pathway for cancer therapy by inactivating SOD1 and stimulating lysosomal proteolysis
Paper: PMC8505360
Candidate Homo sapiens genes, from OCR of the figure and alias matching: MTOR, SOD1, ULK1, ATG14
